Resveratrol
Chlorocebus aethiops, Comparative Toxicogenomics Database, MeSH D000077185

Resveratrol results in increased expression of protein:
- HSPA1A (PMID 17956190)

Effects on cell and tissue processes:
- Resveratrol inhibits the reaction [Shiga Toxin 1 results in decreased cellular metabolic process], in Vero Cells (PMID 36535555)
- Resveratrol inhibits the reaction [Shiga Toxin 2 results in decreased cellular metabolic process], in Vero Cells (PMID 36535555)
